Organism: Escherichia coli K-12 MG1655
Source: RegulonDB 14.5
Location: 2118680-2132070, reverse strand
Promoter sequences: the transcription start is the capital letter

Genes in order:
1. wcaC (b2057): colanic acid biosynthesis galactosyltransferase WcaC
2. wcaD (b2056): colanic acid polymerase
3. wcaE (b2055): GDP-Fuc:2/3-O-Ac-α-L-Fuc-(1→3)-α-D-Glc-PP-Und α-(1,4)-fucosyltransferase
4. wcaF (b2054): colanic acid biosynthesis acetyltransferase WcaF
5. gmd (b2053): GDP-mannose 4,6-dehydratase
6. fcl (b2052): GDP-L-fucose synthase
7. gmm (b2051): GDP-mannose mannosyl hydrolase
8. wcaI (b2050): colanic acid biosynthesis fucosyltransferase WcaI
9. cpsB (b2049): mannose-1-phosphate guanylyltransferase
10. cpsG (b2048): phosphomannomutase
11. wcaJ (b2047): UDP-glucose:undecaprenyl-phosphate glucose-1-phosphate transferase
12. wzxC (b2046): colanic acid repeat unit flippase

Transcription units:
- wcaC, wcaD, wcaE, wcaF, gmd, fcl, gmm, wcaI, cpsB, cpsG, wcaJ, wzxC. Weak evidence, PMID 30782633.
- gmd, fcl, from promoter gmdp; activated by Nac. Weak evidence, PMID 36685725.

Operon: wcaCDEF-gmd-fcl-gmm-wcaI-cpsBG-wcaJ-wzxC
